YNCM0021C (SGD:S000006763)
Organism: Saccharomyces cerevisiae S288C
Type: Gene Ontology causal activity model

Annotated activities:
- YNCM0021C acts in translational elongation [PMID 9023104]
- YNCM0021C has triplet codon-amino acid adaptor activity [PMID 9023104]
Other statements:
- YNCM0021C (located in cytosol) [PMID 9023104]